MNXR205872: reaction in the MetaNetX namespace

Reaction: beta-D-fructose (MNXM1364098) + ATP (MNXM3) = D-Fructose 1-phosphate (MNXM1560609) + H(+) (MNXM1) + ADP (MNXM40333)
Mass and charge balanced.

The same reaction in each source database:
- VMH KHK: ATP + D-Fructose => h + ADP + D-Fructose 1-phosphate
